Cdo1: innate immunity interactions
Curated in InnateDB. Organism: Mus musculus.

Cdo1 physically interacts with Spag9 (physical interaction). two hybrid, PMID 17074887; coimmunoprecipitation, skeletal muscle satellite cell, skeletal muscle, PMID 17074887
Complex of 3 interactors (physical interaction). coimmunoprecipitation, skeletal muscle myoblast, myoblast cell line, PMID 17074887